Candidate Homo sapiens genes, from OCR of the figure and alias matching: TNF, MAFK, CDK4, CDK2, ATM, BAX, MYC, MDM2, AIFM2, CYC1, PIR, TSC2, PTEN

Caption: (A and B) The RNA-seq data shown in S4 Fig were used. Expression levels of each gene were visualized on KEGG pathway maps of “TNF signaling pathway” (A) and “p53 signaling pathway” (B), as described in the Materials and Methods. The red and green colors, according to shading, show an increase and decrease in gene expression, respectively, with D2O treatment compared to H2O treatment. (A) Characteristic groups of genes with increased or decreased expression are surrounded by red or green dashed lines, respectively
Paper: Heavy water inhibits DNA double-strand break repairs and disturbs cellular transcription, presumably via quantum-level mechanisms of kinetic isotope effects on hydrolytic enzyme reactions. Takeshi Yasuda, et al. PLoS One. 2024;19(10). PMC11449287, F12
Pathway figure: D2O on expression levels of cellular genes involved in “TNF signaling pathway” and “p53 signaling pathway”
